Protein transport protein Sec16A (gene SEC16A, UniProt O15027, HMDBP08575, locus 9q34.3); also called SEC16 homolog A

Organism: Homo sapiens
Location: Golgi apparatus membrane; Peripheral membrane protein; Endoplasmic reticulum membrane; Peripheral membrane protein (Potential)
General function: Involved in protein transport
Specific function: Defines endoplasmic reticulum exit sites (ERES) and is required for secretory cargo traffic from the endoplasmic reticulum to the Golgi apparatus. SAR1A-GTP-dependent assembly of SEC16A on the ER membrane forms an organized scaffold defining an ERES. Required for normal transitional endoplasmic reticulum (tER) organization

Associated metabolites:
Guanosine triphosphate

References:
PMID 15489334, PMID 19608861, PMID 18669648, PMID 19690332, PMID 18691976, PMID 19369195, PMID 15302935, PMID 17081983, PMID 17924679, PMID 18187866, PMID 19413330, PMID 17525332, PMID 15164053, PMID 16964243, PMID 12168954, PMID 18318008, PMID 9205841, PMID 17005010, PMID 17192411